Possible Homo sapiens genes, matched automatically to the figure's text: LINGO1, RHOA, RHO
Possible Mus musculus genes, matched automatically to the figure's text: Pirb, Lingo1, Rhoa, Rho

Caption: PirB-mediated growth cone collapse and axon growth inhibition.A classical axon inhibition signaling pathway: Nogo on the oligodendrocyte surface binds to the NgR-LINGO1-P75 receptor complex on the neuronal membrane. Cofilin is activated by RHOA-ROCK, resulting in actin depolymerization and axonal inhibition. PirB-mediated signaling pathway: Nogo-66 binds to the PirB receptor on the neuronal membrane. (1) The Shroom3-ROCK-Cofilin and LZK-JNK-Mysoin IIA signaling pathways are activated by the POSH molecule; (2) SHP molecule recruitment leads to TrkB receptor dephosphorylation, PI3K and Akt activation, and finally results in actin depolymerization and axonal inhibition. The figure is modified from Liu et al. (2014).PirB: Paired immunoglobulin-like receptor B; NgR: Nogo receptor; ROCK: Rho-associated coiled coil-forming protein kinase; JNK: c-Jun N-terminal kinase; SHP: Src homology containing protein tyrosine phosphatase; TrkB: tyrosine receptor kinase B; PI3K: phosphatidylinositol 3-kinase.
Paper: Axon regeneration impediment: the role of paired immunoglobulin-like receptor B. Jing Liu, et al. Neural Regen Res. 2015 Aug;10(8):1338-1342. PMC4590251, F1
Pathway figure: PirB-mediated growth cone collapse and axon growth inhibition.A classical axon inhibition signaling pathway: Nogo on the oligodendrocyte surface binds to the NgR-LINGO1-P75 receptor complex on the neuronal membrane
